Main proposed mechanisms by which HERVs and L1s may cause immune responses that could escalate to autoimmune disease if they become chronic or recurring
How Retroviruses and Retrotransposons in Our Genome May Contribute to Autoimmunity in Rheumatological Conditions. Tomas Mustelin, et al. Front Immunol. 2020;11:593891. PMC7691656, F3

The main proposed mechanisms by which HERVs and L1s may cause immune responses that could escalate to autoimmune disease if they become chronic or recurring. (A) starting at the bottom (intracellularly): environmental or internal factors first reduce the suppressive DNA methylation of 5’ LTRs allowing transcription factors such as those regulated by female hormones to actively transcribe one or several HERV loci. The resulting transcripts are spliced and processed and some of them are translated into proteins, while others can associate with antisense RNA, small interfering RNAs of the miRNA or piRNA classes, or form internal loop structures that are recognized by ZBP-1 (or other sensors or RNase-based enzymes), which can signal through IRF3 to IFN production or, alternatively, via the RIP3 kinase pathway to cell death by necroptosis. HERV proteins can assemble into more or less complete virions that may remain exposed on the cell surface or even bud off as mature virions. These proteins can be degraded and processed for antigen-presentation on class I or II MHC molecules to activate T cells and B cells to generate both cellular and humoral immunity. Both arms target cells expressing the relevant HERV for immune attack. (B) L1 may drive a similar immune response, except that the ORF2p RT can generate intracellular DNA to directly trigger cGAS or other DNA sensors resulting in type I IFN production (primarily IFNβ). Another unique feature of L1 biology is the assembly of the two L1 proteins with other RNA binding proteins, many of which are well-known autoantigens, into aggregates that also contain L1 RNA and other RNA species, such as Alu element RNA or processed mRNAs. These bodies may also contain DNA newly synthesized by the ORF2p RT and hence will even more resemble virions if they are released from dying cells. This would result in an immune response and autoantibodies against several of their components, such as Ro60, in addition to the L1 proteins themselves. Lastly, such autoantibodies would further promote the uptake of L1 protein/RNA/DNA complexes by FcγR-expressing immune cells, including plasmacytoid dendritic cells and further stimulate type I IFN production (primarily IFNα) through TLR pathways. In all these scenarios, the repeated boosting of anti-HERV or anti-L1 immune responses would lead to increasingly powerful immune-mediated destruction of the cells that express them. Disease-relevant pathways are indicated with black boxes.
